Pathway figure: Comprehensive pathway representing the change in relative levels of metabolites and intact lipid species in Synechocystis 7338 in response to 5-mM exogenous glucose treatment
Paper: Enhanced Production of Photosynthetic Pigments and Various Metabolites and Lipids in the Cyanobacteria Synechocystis sp. PCC 7338 Culture in the Presence of Exogenous Glucose. YuJin Noh, et al. Biomolecules. 2021 Feb;11(2):214. PMC7913732, F3

Caption: Comprehensive pathway representing the change in relative levels of metabolites and intact lipid species in Synechocystis 7338 in response to 5-mM exogenous glucose treatment. The diagram is based on the pathway in the KEGG database (http://www.kegg.jp/kegg/). The total abundance of lipid species in each class was used. NS, non-significant compared with the control; NC; non-calculable; 3PG, 3-phosphoglyceric acid; LPA, lysophosphatidic acid; PA, phosphatidic acid; DA, diacylglycerol; PG, phosphatidylglycerol; MGlcDG, monoglucosylglycerol; MGDG, monogalactosyldiacylglycerol; DGDG, digalactosyldiacylglycerol; SQDG, sulfoquinovosyldiacylglycerol.
